Pathway figure: Hypothesis how decreased expression of glucose transporters in brain leading to a decreased intracellular d-glucose concentration in neurons may promote the emergence of AD
Paper: Glucose transporters in brain in health and disease. Hermann Koepsell. Pflugers Arch. 2020;472(9):1299-1343. PMC7462931, Fig. 7
Automatic matches of the figure's words to Homo sapiens gene names (unchecked): OGT, APP, OGA

Caption: Hypothesis how decreased expression of glucose transporters in brain leading to a decreased intracellular d-glucose concentration in neurons may promote the emergence of AD. A reduced concentration of d-glucose in neurons decelerates the biosynthetic pathway of hexosamine (HBSP) leading to a decreased O-glycosylation of proteins tau and APP with N-acetylglucosamine. The glycosylation of these proteins is neuroprotective because it decreases hyperphosphorylation of tau that promotes the formation of tau oligomers and decreases Aβ formation by degradation of APP. The effects of downregulation of cerebral glucose transporters are indicated by red arrows. GlcNAc N-acetylglucosamine, UDP-GlcNAc uridine 5′-diphosphate-N-acetylglucosamine, OGT O-GlcNAc transferase, OGA O-GlcNAcase, APP amyloid precursor protein
